Wnt/PCP signaling and its effects on organogenesis
The Emerging Role of Wnt/PCP Signaling in Organ Formation. Rodney M. Dale, et al. Zebrafish. 2009 Mar;6(1):9-14. PMC2758485, F1

Schematic of Wnt/PCP signaling and its effects on organogenesis. Diagramed are the genetic and physical interactions of the Wnt/PCP signaling pathway components discussed in this review and shown to be essential for organ formation and proper function of the primary cilia. Based on the role of Wnt/PCP signaling in zebrafish and other animal models, we surmise that the actin cytoskeleton may be a main target of this pathway during organogenesis. Hair cell polarity within the lateral line neuromasts is dependent on the vangl2. However, loss of glypican 4, wnt5b, or wnt11 does not perturb neuromast organization. In contrast, while glypican 4 and wnt5b mutant embryos exhibit irregular chondrocyte stacking, the organization of vangl2 mutant cartilages appears to be normal. Recently, Wnt/PCP signaling has been shown to interact with the components of the primary cilia. Proteins involved in the Wnt/PCP pathway, such as Dishevelled and Vangl2, can co-localize with the cilia and may regulate its localization and function. Primary cilia may be also involved with the down regulation of Wnt/β-catenin signaling, similar to Wnt/PCP. Overexpression of the Wnt/PCP pathway ligands appears to inhibit Wnt/β-catenin signaling in fin regeneration, but the precise mechanisms of this interaction were not explored. The neuromast hair cell schematic was adapted from Lopez-Schier et al.,, and the chondrocyte stacking schematic was adapted from Topczewski et al. Dub, Duboraya; Sea, Seahorse; Pk, Prickle; Vangl2, Van Gogh–like 2; Bbs4, Bardet–Biedl syndrome 4; Ofd1, oral-facial-digital syndrome 1.

Text mining of the figure suggests these Homo sapiens genes: WNT11, VANGL2, SEA, BBS4, CTNNB1
